Aldosterone
Homo sapiens, Comparative Toxicogenomics Database, MeSH D000450

Aldosterone results in increased expression of mRNA:
- CCN2, COL1A2, COL3A1, SERPINE1 (PMID 30809271)
- SCNN1A, SCNN1B, SCNN1G (PMID 18665318)
- ACTA2, SNAI1 (PMID 17596522)
- ABCB1 (PMID 12387747)
- ALPL (PMID 29149346)
- NR3C2 (PMID 20207834)
- OLR1 (PMID 20508287)

Aldosterone results in increased expression of protein:
- SCNN1A, SCNN1B, SCNN1G (PMID 18665318)
- NR3C2, OLR1 (PMID 20508287)
- ACTA2 (PMID 17596522)
- IL6 (PMID 17043157)
- TRPM4 (PMID 28214884)

Aldosterone results in increased activity of protein:
- NR3C1 (PMID 11861974)
- NR3C2 (PMID 15362971)

Aldosterone results in decreased expression of mRNA:
- CDH1 (PMID 17596522)

Aldosterone results in decreased expression of protein:
- CDH1 (PMID 17596522)

Aldosterone binds to protein mutant form:
- NR3C1 (PMID 15774500)

Aldosterone affects the localization of protein:
- NR3C2 (PMID 17596522)

Aldosterone binds to protein:
- NR3C2 (PMID 15362971)

Aldosterone affects the expression of mRNA:
- SCNN1A (PMID 16555725)

Interactions in context:
- ABCB1 protein results in increased secretion of Aldosterone (PMID 22464980)
- Elacridar inhibits the reaction [ABCB1 protein results in increased secretion of Aldosterone] (PMID 22464980)
- valspodar inhibits the reaction [ABCB1 protein results in increased secretion of Aldosterone] (PMID 22464980)
- Eplerenone inhibits the reaction [Aldosterone results in increased expression of ACTA2 mRNA] (PMID 17596522)
- Eplerenone inhibits the reaction [Aldosterone results in increased expression of ACTA2 protein] (PMID 17596522)
- Rotenone inhibits the reaction [Aldosterone results in increased expression of ACTA2 mRNA] (PMID 17596522)
- Rotenone inhibits the reaction [Aldosterone results in increased expression of ACTA2 protein] (PMID 17596522)
- U 0126 inhibits the reaction [Aldosterone results in increased expression of ACTA2 mRNA] (PMID 17596522)
- U 0126 inhibits the reaction [Aldosterone results in increased expression of ACTA2 protein] (PMID 17596522)
- [AGT co-treated with REN] results in increased abundance of Aldosterone (PMID 18679781)
- AGT protein modified form results in increased abundance of Aldosterone (PMID 6257467)
- AGT protein results in increased abundance of Aldosterone (PMID 18331727, 8952583)
- AGT protein results in increased secretion of Aldosterone (PMID 11549694, 19371736, 22798349)
- benidipine inhibits the reaction [AGT protein results in increased abundance of Aldosterone] (PMID 18331727)
- candesartan inhibits the reaction [[AGT co-treated with REN] results in increased abundance of Aldosterone] (PMID 18679781)
- Clozapine inhibits the reaction [Dopamine promotes the reaction [AGT protein results in increased secretion of Aldosterone]] (PMID 11549694)
- Clozapine promotes the reaction [Raclopride promotes the reaction [Dopamine promotes the reaction [AGT protein results in increased secretion of Aldosterone]]] (PMID 11549694)
- Dopamine promotes the reaction [AGT protein results in increased secretion of Aldosterone] (PMID 11549694)
- efonidipine inhibits the reaction [AGT protein results in increased abundance of Aldosterone] (PMID 18331727)
- Enalapril inhibits the reaction [[AGT co-treated with REN] results in increased abundance of Aldosterone] (PMID 18679781)
- KCNJ5 protein inhibits the reaction [AGT protein results in increased secretion of Aldosterone] (PMID 22798349)
- Losartan inhibits the reaction [AGT protein results in increased abundance of Aldosterone] (PMID 8952583)
- Mibefradil inhibits the reaction [AGT protein results in increased abundance of Aldosterone] (PMID 18331727)
- naringin inhibits the reaction [AGT protein results in increased secretion of Aldosterone] (PMID 22798349)
- Raclopride inhibits the reaction [Dopamine promotes the reaction [AGT protein results in increased secretion of Aldosterone]] (PMID 11549694)
- Raclopride promotes the reaction [Dopamine promotes the reaction [AGT protein results in increased secretion of Aldosterone]] (PMID 11549694)
- [Valsartan co-treated with benidipine] inhibits the reaction [AGT protein results in increased abundance of Aldosterone] (PMID 18331727)
- Valsartan inhibits the reaction [AGT protein results in increased abundance of Aldosterone] (PMID 18331727)
- [Losartan results in decreased activity of AGTR1 protein] which results in decreased abundance of Aldosterone (PMID 9124547)
- [AKR1D1 protein co-treated with NADP] results in increased reduction of Aldosterone (PMID 25500266)
- ALB protein inhibits the reaction [Acetaminophen results in increased abundance of Aldosterone] (PMID 1825077)
- acephate inhibits the reaction [Aldosterone results in increased expression of ALPL mRNA] (PMID 29149346)
- alachlor inhibits the reaction [Aldosterone results in increased expression of ALPL mRNA] (PMID 29149346)
- Atrazine metabolite inhibits the reaction [Aldosterone results in increased expression of ALPL mRNA] (PMID 29149346)
- bifenthrin inhibits the reaction [Aldosterone results in increased expression of ALPL mRNA] (PMID 29149346)
- cypermethrin inhibits the reaction [Aldosterone results in increased expression of ALPL mRNA] (PMID 29149346)
- DDT inhibits the reaction [Aldosterone results in increased expression of ALPL mRNA] (PMID 29149346)
- Dichlorodiphenyl Dichloroethylene inhibits the reaction [Aldosterone results in increased expression of ALPL mRNA] (PMID 29149346)
- Dimethoate inhibits the reaction [Aldosterone results in increased expression of ALPL mRNA] (PMID 29149346)
- fenvalerate inhibits the reaction [Aldosterone results in increased expression of ALPL mRNA] (PMID 29149346)
- fipronil inhibits the reaction [Aldosterone results in increased expression of ALPL mRNA] (PMID 29149346)
- Methoxychlor inhibits the reaction [Aldosterone results in increased expression of ALPL mRNA] (PMID 29149346)
- o,p'-DDT inhibits the reaction [Aldosterone results in increased expression of ALPL mRNA] (PMID 29149346)
- Permethrin inhibits the reaction [Aldosterone results in increased expression of ALPL mRNA] (PMID 29149346)
- Spironolactone inhibits the reaction [Aldosterone results in increased expression of ALPL mRNA] (PMID 29149346)
- terbutylazine inhibits the reaction [Aldosterone results in increased expression of ALPL mRNA] (PMID 29149346)
- Zineb inhibits the reaction [Aldosterone results in increased expression of ALPL mRNA] (PMID 29149346)
- Eplerenone inhibits the reaction [Aldosterone results in decreased expression of CDH1 mRNA] (PMID 17596522)
- Eplerenone inhibits the reaction [Aldosterone results in decreased expression of CDH1 protein] (PMID 17596522)
- Rotenone inhibits the reaction [Aldosterone results in decreased expression of CDH1 mRNA] (PMID 17596522)
- Rotenone inhibits the reaction [Aldosterone results in decreased expression of CDH1 protein] (PMID 17596522)
- U 0126 inhibits the reaction [Aldosterone results in decreased expression of CDH1 mRNA] (PMID 17596522)
- U 0126 inhibits the reaction [Aldosterone results in decreased expression of CDH1 protein] (PMID 17596522)
- CYP11B2 protein affects the chemical synthesis of Aldosterone (PMID 12525251)
- CYP11B2 protein polymorphism results in increased chemical synthesis of Aldosterone (PMID 12783697)
- CYP11B2 protein results in increased chemical synthesis of Aldosterone (PMID 16054388, 19900470, 21384875)
- [CYP11B2 protein results in increased hydroxylation of Corticosterone] which results in increased chemical synthesis of Aldosterone (PMID 21384875)
- Aldosterone promotes the reaction [[Progesterone co-treated with 8-Bromo Cyclic Adenosine Monophosphate] results in increased expression of DHRS3 protein] (PMID 23275455)
- KCNJ5 protein results in decreased secretion of Aldosterone (PMID 22798349)
- Acetylcysteine inhibits the reaction [Aldosterone results in increased phosphorylation of and results in increased activity of MAPK1 protein] (PMID 17596522)
- Aldosterone results in increased phosphorylation of and results in increased activity of MAPK1 protein (PMID 17596522)
- Eplerenone inhibits the reaction [Aldosterone results in increased phosphorylation of and results in increased activity of MAPK1 protein] (PMID 17596522)
- Rotenone inhibits the reaction [Aldosterone results in increased phosphorylation of and results in increased activity of MAPK1 protein] (PMID 17596522)
- MAPK14 protein affects the chemical synthesis of Aldosterone (PMID 14592955)
- Acetylcysteine inhibits the reaction [Aldosterone results in increased phosphorylation of and results in increased activity of MAPK3 protein] (PMID 17596522)
- Aldosterone results in increased phosphorylation of and results in increased activity of MAPK3 protein (PMID 17596522)
- Eplerenone inhibits the reaction [Aldosterone results in increased phosphorylation of and results in increased activity of MAPK3 protein] (PMID 17596522)
- Rotenone inhibits the reaction [Aldosterone results in increased phosphorylation of and results in increased activity of MAPK3 protein] (PMID 17596522)
- NPPA protein results in decreased secretion of Aldosterone (PMID 2434734, 2931268)
- NPPB affects the abundance of Aldosterone (PMID 20339970)
- NPPB protein results in decreased abundance of Aldosterone (PMID 16333235)
- Aldosterone binds to and results in increased activity of NR3C1 protein (PMID 11861974)
- acephate inhibits the reaction [Aldosterone affects the localization of NR3C2 protein] (PMID 29149346)
- acephate inhibits the reaction [Aldosterone results in increased activity of NR3C2 protein] (PMID 29149346)
- alachlor inhibits the reaction [Aldosterone affects the localization of NR3C2 protein] (PMID 29149346)
- alachlor inhibits the reaction [Aldosterone results in increased activity of NR3C2 protein] (PMID 29149346)
- Aldosterone binds to and results in increased activity of NR3C2 protein (PMID 17105867)
- Aldosterone inhibits the reaction [TSG101 protein binds to NR3C2 protein] (PMID 22798426)
- Aldosterone results in decreased expression of and affects the ubiquitination of NR3C2 protein (PMID 22798426)
- Atrazine metabolite inhibits the reaction [Aldosterone affects the localization of NR3C2 protein] (PMID 29149346)
- Atrazine metabolite inhibits the reaction [Aldosterone results in increased activity of NR3C2 protein] (PMID 29149346)
- bifenthrin inhibits the reaction [Aldosterone affects the localization of NR3C2 protein] (PMID 29149346)
- bifenthrin inhibits the reaction [Aldosterone results in increased activity of NR3C2 protein] (PMID 29149346)
- bisphenol AF inhibits the reaction [Aldosterone results in increased activity of NR3C2 protein] (PMID 30951782)
- bisphenol A inhibits the reaction [Aldosterone results in increased activity of NR3C2 protein] (PMID 30951782)
- bisphenol B inhibits the reaction [Aldosterone results in increased activity of NR3C2 protein] (PMID 30951782)
- cypermethrin inhibits the reaction [Aldosterone affects the localization of NR3C2 protein] (PMID 29149346)
- cypermethrin inhibits the reaction [Aldosterone results in increased activity of NR3C2 protein] (PMID 29149346)
- DDT inhibits the reaction [Aldosterone affects the localization of NR3C2 protein] (PMID 29149346)
- DDT inhibits the reaction [Aldosterone results in increased activity of NR3C2 protein] (PMID 29149346)
- Dichlorodiphenyl Dichloroethylene inhibits the reaction [Aldosterone affects the localization of NR3C2 protein] (PMID 29149346)
- Dichlorodiphenyl Dichloroethylene inhibits the reaction [Aldosterone results in increased activity of NR3C2 protein] (PMID 29149346)
- Dihydrotestosterone inhibits the reaction [Aldosterone results in increased activity of NR3C2 protein] (PMID 17105867)
- Dimethoate inhibits the reaction [Aldosterone affects the localization of NR3C2 protein] (PMID 29149346)
- Dimethoate inhibits the reaction [Aldosterone results in increased activity of NR3C2 protein] (PMID 29149346)
- fenvalerate inhibits the reaction [Aldosterone results in increased activity of NR3C2 protein] (PMID 29149346)
- fipronil inhibits the reaction [Aldosterone results in increased activity of NR3C2 protein] (PMID 29149346)
- Methoxychlor inhibits the reaction [Aldosterone affects the localization of NR3C2 protein] (PMID 29149346)
- Methoxychlor inhibits the reaction [Aldosterone results in increased activity of NR3C2 protein] (PMID 29149346)
- Metribolone inhibits the reaction [Aldosterone results in increased activity of NR3C2 protein] (PMID 17105867)
- o,p'-DDT inhibits the reaction [Aldosterone affects the localization of NR3C2 protein] (PMID 29149346)
- o,p'-DDT inhibits the reaction [Aldosterone results in increased activity of NR3C2 protein] (PMID 29149346)
- Permethrin inhibits the reaction [Aldosterone affects the localization of NR3C2 protein] (PMID 29149346)
- Permethrin inhibits the reaction [Aldosterone results in increased activity of NR3C2 protein] (PMID 29149346)
- Pesticides inhibits the reaction [Aldosterone results in increased expression of NR3C2 mRNA] (PMID 29248852)
- Soil Pollutants inhibits the reaction [Aldosterone results in increased expression of NR3C2 mRNA] (PMID 29248852)
- Spironolactone inhibits the reaction [Aldosterone affects the ubiquitination of NR3C2 protein] (PMID 22798426)
- Spironolactone inhibits the reaction [Aldosterone results in increased activity of NR3C2 protein] (PMID 29149346)
- terbutylazine inhibits the reaction [Aldosterone affects the localization of NR3C2 protein] (PMID 29149346)
- terbutylazine inhibits the reaction [Aldosterone results in increased activity of NR3C2 protein] (PMID 29149346)
- Testosterone inhibits the reaction [Aldosterone results in increased activity of NR3C2 protein] (PMID 17105867)
- Zineb inhibits the reaction [Aldosterone affects the localization of NR3C2 protein] (PMID 29149346)
- Zineb inhibits the reaction [Aldosterone results in increased activity of NR3C2 protein] (PMID 29149346)
- Spironolactone inhibits the reaction [Aldosterone results in increased expression of OLR1 mRNA] (PMID 20508287)
- Spironolactone inhibits the reaction [Aldosterone results in increased expression of OLR1 protein] (PMID 20508287)
- Dexamethasone inhibits the reaction [POMC protein results in increased abundance of Aldosterone] (PMID 3015796)
- POMC protein results in decreased abundance of Aldosterone (PMID 2551692)
- POMC protein results in increased abundance of Aldosterone (PMID 3015796)
- Acetylcysteine inhibits the reaction [Aldosterone results in increased expression of SNAI1 mRNA] (PMID 17596522)
- Eplerenone inhibits the reaction [Aldosterone results in increased expression of SNAI1 mRNA] (PMID 17596522)
- Rotenone inhibits the reaction [Aldosterone results in increased expression of SNAI1 mRNA] (PMID 17596522)
- U 0126 inhibits the reaction [Aldosterone results in increased expression of SNAI1 mRNA] (PMID 17596522)
- UGT1A10 protein results in increased glucuronidation of Aldosterone (PMID 19740398)
- alclofenac inhibits the reaction [UGT2B7 protein results in increased glucuronidation of Aldosterone] (PMID 19740398)
- Anti-Inflammatory Agents, Non-Steroidal inhibits the reaction [UGT2B7 protein results in increased glucuronidation of Aldosterone] (PMID 19740398)
- cicloprofen inhibits the reaction [UGT2B7 protein results in increased glucuronidation of Aldosterone] (PMID 19740398)
- Diclofenac inhibits the reaction [UGT2B7 protein results in increased glucuronidation of Aldosterone] (PMID 19740398)
- Diflunisal inhibits the reaction [UGT2B7 protein results in increased glucuronidation of Aldosterone] (PMID 19740398)
- Fenoprofen inhibits the reaction [UGT2B7 protein results in increased glucuronidation of Aldosterone] (PMID 19740398)
- Ibuprofen inhibits the reaction [UGT2B7 protein results in increased glucuronidation of Aldosterone] (PMID 19740398)
- Indomethacin inhibits the reaction [UGT2B7 protein results in increased glucuronidation of Aldosterone] (PMID 19740398)
- Ketoprofen inhibits the reaction [UGT2B7 protein results in increased glucuronidation of Aldosterone] (PMID 19740398)
- Ketorolac inhibits the reaction [UGT2B7 protein results in increased glucuronidation of Aldosterone] (PMID 19740398)
- Meclofenamic Acid inhibits the reaction [UGT2B7 protein results in increased glucuronidation of Aldosterone] (PMID 19740398)
- Mefenamic Acid inhibits the reaction [UGT2B7 protein results in increased glucuronidation of Aldosterone] (PMID 19740398)
- Naproxen inhibits the reaction [UGT2B7 protein results in increased glucuronidation of Aldosterone] (PMID 19740398)
- pirprofen inhibits the reaction [UGT2B7 protein results in increased glucuronidation of Aldosterone] (PMID 19740398)
- tiaprofenic acid inhibits the reaction [UGT2B7 protein results in increased glucuronidation of Aldosterone] (PMID 19740398)
- UGT2B7 protein results in increased glucuronidation of Aldosterone (PMID 19740398)

Effects on cell and tissue processes:
- [acetochlor affects aldosterone secretion] which results in decreased secretion of Aldosterone, in Adrenal Cortex, Cell Line (PMID 31524045)
- [dichlorfop-methyl affects aldosterone secretion] which results in decreased secretion of Aldosterone, in Adrenal Cortex, Cell Line (PMID 31524045)
- [lactofen affects aldosterone secretion] which results in decreased secretion of Aldosterone, in Adrenal Cortex, Cell Line (PMID 31524045)
- [propisochlor affects aldosterone secretion] which results in decreased secretion of Aldosterone, in Adrenal Cortex, Cell Line (PMID 31524045)
- 9-phenanthrol inhibits the reaction [Aldosterone results in increased cell death], in Human Umbilical Vein Endothelial Cells (PMID 28214884)
- Aldosterone results in increased cell death, in Human Umbilical Vein Endothelial Cells (PMID 28214884)
- TRPM4 protein affects the reaction [Aldosterone results in increased cell death], in Human Umbilical Vein Endothelial Cells (PMID 28214884)
- 9-phenanthrol inhibits the reaction [Aldosterone results in decreased cellular metabolic process], in Human Umbilical Vein Endothelial Cells (PMID 28214884)
- Aldosterone results in decreased cellular metabolic process, in Liver, Cell Line, Tumor (PMID 29957541)
- Aldosterone results in decreased cellular metabolic process, in Human Umbilical Vein Endothelial Cells (PMID 28214884)
- [Cadmium Chloride results in increased abundance of Cadmium] inhibits the reaction [Aldosterone results in decreased cellular metabolic process], in Liver, Cell Line, Tumor (PMID 29957541)
- [lead nitrate results in increased abundance of Lead] inhibits the reaction [Aldosterone results in decreased cellular metabolic process], in Liver, Cell Line, Tumor (PMID 29957541)
- [Lithium Chloride results in increased abundance of Lithium] inhibits the reaction [Aldosterone results in decreased cellular metabolic process], in Liver, Cell Line, Tumor (PMID 29957541)
- [manganese chloride results in increased abundance of Manganese] inhibits the reaction [Aldosterone results in decreased cellular metabolic process], in Liver, Cell Line, Tumor (PMID 29957541)
- [stannous chloride results in increased abundance of Tin] inhibits the reaction [Aldosterone results in decreased cellular metabolic process], in Liver, Cell Line, Tumor (PMID 29957541)
- TRPM4 protein affects the reaction [Aldosterone results in decreased cellular metabolic process], in Human Umbilical Vein Endothelial Cells (PMID 28214884)
- acephate inhibits the reaction [Aldosterone results in increased mineralocorticoid receptor signaling pathway], in Muscle, Smooth, Vascular, Cells, Cultured (PMID 29149346)
- alachlor inhibits the reaction [Aldosterone results in increased mineralocorticoid receptor signaling pathway], in Muscle, Smooth, Vascular, Cells, Cultured (PMID 29149346)
- Aldosterone results in increased mineralocorticoid receptor signaling pathway, in Muscle, Smooth, Vascular, Cells, Cultured (PMID 29149346)
- Atrazine metabolite inhibits the reaction [Aldosterone results in increased mineralocorticoid receptor signaling pathway], in Muscle, Smooth, Vascular, Cells, Cultured (PMID 29149346)
- bifenthrin inhibits the reaction [Aldosterone results in increased mineralocorticoid receptor signaling pathway], in Muscle, Smooth, Vascular, Cells, Cultured (PMID 29149346)
- cypermethrin inhibits the reaction [Aldosterone results in increased mineralocorticoid receptor signaling pathway], in Muscle, Smooth, Vascular, Cells, Cultured (PMID 29149346)
- DDT inhibits the reaction [Aldosterone results in increased mineralocorticoid receptor signaling pathway], in Muscle, Smooth, Vascular, Cells, Cultured (PMID 29149346)
- Dichlorodiphenyl Dichloroethylene inhibits the reaction [Aldosterone results in increased mineralocorticoid receptor signaling pathway], in Muscle, Smooth, Vascular, Cells, Cultured (PMID 29149346)
- Dimethoate inhibits the reaction [Aldosterone results in increased mineralocorticoid receptor signaling pathway], in Muscle, Smooth, Vascular, Cells, Cultured (PMID 29149346)
- fenvalerate inhibits the reaction [Aldosterone results in increased mineralocorticoid receptor signaling pathway], in Muscle, Smooth, Vascular, Cells, Cultured (PMID 29149346)
- fipronil inhibits the reaction [Aldosterone results in increased mineralocorticoid receptor signaling pathway], in Muscle, Smooth, Vascular, Cells, Cultured (PMID 29149346)
- Methoxychlor inhibits the reaction [Aldosterone results in increased mineralocorticoid receptor signaling pathway], in Muscle, Smooth, Vascular, Cells, Cultured (PMID 29149346)
- o,p'-DDT inhibits the reaction [Aldosterone results in increased mineralocorticoid receptor signaling pathway], in Muscle, Smooth, Vascular, Cells, Cultured (PMID 29149346)
- Permethrin inhibits the reaction [Aldosterone results in increased mineralocorticoid receptor signaling pathway], in Muscle, Smooth, Vascular, Cells, Cultured (PMID 29149346)
- Spironolactone inhibits the reaction [Aldosterone results in increased mineralocorticoid receptor signaling pathway], in Muscle, Smooth, Vascular, Cells, Cultured (PMID 29149346)
- terbutylazine inhibits the reaction [Aldosterone results in increased mineralocorticoid receptor signaling pathway], in Muscle, Smooth, Vascular, Cells, Cultured (PMID 29149346)
- Zineb inhibits the reaction [Aldosterone results in increased mineralocorticoid receptor signaling pathway], in Muscle, Smooth, Vascular, Cells, Cultured (PMID 29149346)
- acephate inhibits the reaction [Aldosterone results in increased negative regulation of cell population proliferation], in Liver, Cell Line, Tumor (PMID 29149346)
- alachlor inhibits the reaction [Aldosterone results in increased negative regulation of cell population proliferation], in Liver, Cell Line, Tumor (PMID 29149346)
- Aldosterone results in increased negative regulation of cell population proliferation, in Liver, Cell Line, Tumor (PMID 29149346)
- Atrazine metabolite inhibits the reaction [Aldosterone results in increased negative regulation of cell population proliferation], in Liver, Cell Line, Tumor (PMID 29149346)
- bifenthrin inhibits the reaction [Aldosterone results in increased negative regulation of cell population proliferation], in Liver, Cell Line, Tumor (PMID 29149346)
- DDT inhibits the reaction [Aldosterone results in increased negative regulation of cell population proliferation], in Liver, Cell Line, Tumor (PMID 29149346)
- Dichlorodiphenyl Dichloroethylene inhibits the reaction [Aldosterone results in increased negative regulation of cell population proliferation], in Liver, Cell Line, Tumor (PMID 29149346)
- Dimethoate inhibits the reaction [Aldosterone results in increased negative regulation of cell population proliferation], in Liver, Cell Line, Tumor (PMID 29149346)
- fipronil inhibits the reaction [Aldosterone results in increased negative regulation of cell population proliferation], in Liver, Cell Line, Tumor (PMID 29149346)
- Methoxychlor inhibits the reaction [Aldosterone results in increased negative regulation of cell population proliferation], in Liver, Cell Line, Tumor (PMID 29149346)
- o,p'-DDT inhibits the reaction [Aldosterone results in increased negative regulation of cell population proliferation], in Liver, Cell Line, Tumor (PMID 29149346)
- Permethrin inhibits the reaction [Aldosterone results in increased negative regulation of cell population proliferation], in Liver, Cell Line, Tumor (PMID 29149346)
- Spironolactone inhibits the reaction [Aldosterone results in increased negative regulation of cell population proliferation], in Liver, Cell Line, Tumor (PMID 29149346)
- terbutylazine inhibits the reaction [Aldosterone results in increased negative regulation of cell population proliferation], in Liver, Cell Line, Tumor (PMID 29149346)
- Zineb inhibits the reaction [Aldosterone results in increased negative regulation of cell population proliferation], in Liver, Cell Line, Tumor (PMID 29149346)
- Aldosterone deficiency results in increased positive regulation of urine volume, in Urine (PMID 3118260)
- [Heparin results in decreased abundance of Aldosterone] which results in increased positive regulation of urine volume, in Urine (PMID 3118260)
- 9-phenanthrol inhibits the reaction [[Aldosterone affects reactive oxygen species metabolic process] which results in increased abundance of Reactive Oxygen Species], in Human Umbilical Vein Endothelial Cells, Intracellular Space (PMID 28214884)
- acetovanillone inhibits the reaction [[Aldosterone affects reactive oxygen species metabolic process] which results in increased abundance of Reactive Oxygen Species], in Human Umbilical Vein Endothelial Cells, Intracellular Space (PMID 28214884)
- Aldosterone affects reactive oxygen species metabolic process, in Human Umbilical Vein Endothelial Cells, Intracellular Space (PMID 28214884)
- [Aldosterone affects reactive oxygen species metabolic process] which results in increased abundance of Reactive Oxygen Species, in Human Umbilical Vein Endothelial Cells, Intracellular Space (PMID 28214884)
- Dithiothreitol inhibits the reaction [[Aldosterone affects reactive oxygen species metabolic process] which results in increased abundance of Reactive Oxygen Species], in Human Umbilical Vein Endothelial Cells, Intracellular Space (PMID 28214884)
- Eplerenone inhibits the reaction [[Aldosterone affects reactive oxygen species metabolic process] which results in increased abundance of Reactive Oxygen Species], in Human Umbilical Vein Endothelial Cells, Intracellular Space (PMID 28214884)
- tempol inhibits the reaction [[Aldosterone affects reactive oxygen species metabolic process] which results in increased abundance of Reactive Oxygen Species], in Human Umbilical Vein Endothelial Cells, Intracellular Space (PMID 28214884)
- [Angiotensin-Converting Enzyme Inhibitors promotes the reaction [Nifedipine results in decreased regulation of blood pressure]] which results in decreased abundance of Aldosterone, in Cardiovascular System (PMID 3326920)
- [Angiotensin-Converting Enzyme Inhibitors results in decreased regulation of blood pressure] which results in decreased abundance of Aldosterone, in Cardiovascular System (PMID 3326920, 7000102)
- [Clonidine results in decreased abundance of Aldosterone] which results in decreased regulation of blood pressure, in Cardiovascular System (PMID 998518)
- [Nifedipine promotes the reaction [Angiotensin-Converting Enzyme Inhibitors results in decreased regulation of blood pressure]] which results in decreased abundance of Aldosterone, in Cardiovascular System (PMID 3326920)
- [Nifedipine results in decreased regulation of blood pressure] which results in decreased abundance of Aldosterone, in Cardiovascular System (PMID 3326920)
- Aldosterone deficiency results in increased renal sodium excretion, in Urine (PMID 3118260)
- Aldosterone results in decreased renal sodium excretion, in Nephrons (PMID 2138237)
- [Heparin results in decreased abundance of Aldosterone] which results in increased renal sodium excretion, in Urine (PMID 3118260)
- NPPA inhibits the reaction [Aldosterone results in decreased renal sodium excretion], in Nephrons (PMID 2138237)
- [8-Bromo Cyclic Adenosine Monophosphate affects steroid biosynthetic process] which results in increased abundance of Aldosterone, in Adrenal Cortex, Cell Line, Tumor (PMID 34896276)
- [bifenthrin affects steroid biosynthetic process] which results in decreased abundance of Aldosterone, in Adrenal Cortex, Cell Line, Tumor (PMID 34896276)
- Aldosterone inhibits the reaction [Nitroprusside results in increased vasoconstriction], in Blood Vessels (PMID 12860833)
- Aldosterone promotes the reaction [Phenylephrine results in increased vasoconstriction], in Blood Vessels (PMID 12860833)
- Aldosterone results in increased vasoconstriction, in Blood Vessels (PMID 12860833)
